Organism: Homo sapiens

Regulation collected from pathway and interaction resources:
1. FOXP3 (Forkhead box protein P3) regulates transcription of [this gene product] [HTRIdb; PMID 20554955]
2. Binding partners, no direction known: CAPZB [ELM, HINT; PMID 16054028, 20357771, 26412145, 32133840, 33961781, 35271311]

Intercellular roles and location: intracellular, plasma membrane

Target: CARMIL1
Identifier: Q5VZK9
Protein name: F-actin-uncapping protein LRRC16A